Roles of activin receptor-like kinase 7 signaling and its target, peroxisome proliferator-activated receptor G, in lean and obese adipocytes
Roles of activin receptor-like kinase 7 signaling and its target, peroxisome proliferator-activated receptor γ, in lean and obese adipocytes. Satomi Yogosawa, et al. Adipocyte. 2013 Oct 1;2(4):246-250. PMC3774700, F5

Figure 5. A model for the action of PPARγ and C/EBPα in differentiating (small) and differentiated (large) adipocytes. Although PPARγ and C/EBPα act as adipogenic transcription factors during adipocyte differentiation, they appear to promote net lipolysis to decrease the cell size and fat mass in differentiated adipocytes. Change in the size of the fat mass is determined by the balance between the amount of lipid storage by adipocytes and the rate of lipid removal from the body. In contrast to the lipid storage that depends on the uptake of nutrients such as FAs into adipocytes, the rate of lipid removal through lipolysis is proportional to the total fat mass as well as the activities of lipases. We thus propose that those transcription factors promote net TG synthesis when the size of adipocytes is small during differentiation because of the low rate of lipolysis, whereas they promote net TG breakdown when it is large, particularly in obesity, due to the higher lipolytic rate. PPARγ downregulated under obesity in differentiated adipocytes by the ALK7-dependent pathway and by other unknown mechanisms (see text and ) is considered a potential target of medical intervention for obesity.

Text mining of the figure suggests these Homo sapiens genes: TG, FBN1, CD36, LARGE1
